Curated chemical-gene interactions, Comparative Toxicogenomics Database
Organism: Rattus norvegicus

The compound results in decreased expression of protein:
- Edn1, Ednra, Ednrb, Nos2 (PMID 25215478)

The compound results in decreased expression of mRNA:
- Nppa, Nppb (PMID 25215478)

The compound results in increased expression of protein:
- Nos3 (PMID 25215478)

Interactions in context:
- the compound inhibits the reaction [Isoproterenol results in increased expression of AGT protein] (PMID 27890915)
- Glyburide inhibits the reaction [the compound inhibits the reaction [Isoproterenol results in increased expression of EDN1 mRNA]] (PMID 27890915)
- Glyburide inhibits the reaction [the compound inhibits the reaction [Isoproterenol results in increased expression of EDN1 protein]] (PMID 27890915)
- the compound inhibits the reaction [Isoproterenol results in increased expression of EDN1 mRNA] (PMID 27890915)
- the compound inhibits the reaction [Isoproterenol results in increased expression of EDN1 protein] (PMID 27174236, 27890915)
- the compound inhibits the reaction [Oxygen deficiency results in increased expression of EDN1 mRNA] (PMID 22860425)
- the compound inhibits the reaction [Isoproterenol results in increased expression of EDNRA protein] (PMID 27174236)
- the compound inhibits the reaction [Isoproterenol results in increased expression of EDNRB protein] (PMID 27174236)
- the compound inhibits the reaction [Isoproterenol results in decreased expression of GAS6 protein] (PMID 27890915)
- the compound inhibits the reaction [Oxygen deficiency results in increased expression of ICAM1 mRNA] (PMID 22860425)
- the compound inhibits the reaction [Isoproterenol results in increased expression of NOS2] (PMID 27174236)
- the compound inhibits the reaction [Isoproterenol results in increased expression of NOS2 mRNA] (PMID 27890915)
- the compound inhibits the reaction [[Isoproterenol results in increased expression of NOS2] which results in increased chemical synthesis of Nitric Oxide] (PMID 27174236)
- the compound inhibits the reaction [Isoproterenol results in decreased expression of NOS3 mRNA] (PMID 27890915)
- Glyburide inhibits the reaction [the compound inhibits the reaction [Isoproterenol results in increased expression of NPPB mRNA]] (PMID 27890915)
- Glyburide inhibits the reaction [the compound inhibits the reaction [Isoproterenol results in increased expression of NPPB protein]] (PMID 27890915)
- the compound inhibits the reaction [Isoproterenol results in increased expression of NPPB mRNA] (PMID 27890915)
- the compound inhibits the reaction [Isoproterenol results in increased expression of NPPB protein] (PMID 27890915)
- the compound inhibits the reaction [Isoproterenol results in decreased expression of PRKAR2B protein] (PMID 27890915)
- the compound inhibits the reaction [Isoproterenol results in decreased expression of TIMP3 protein] (PMID 27890915)
- the compound inhibits the reaction [Isoproterenol results in decreased expression of VASP protein] (PMID 27890915)
- the compound inhibits the reaction [Oxygen deficiency results in increased expression of VEGFA mRNA] (PMID 22860425)

Effects on cell and tissue processes:
- the compound affects calcium ion import, in Arterioles, Endothelial Cells (PMID 26188291)
- TRPV1 affects the reaction [the compound affects calcium ion import], in Arterioles, Endothelial Cells (PMID 26188291)
- capsazepine inhibits the reaction [the compound affects cellular calcium ion homeostasis], in Arterioles, Endothelial Cells (PMID 26188291)
- N-(3-methoxyphenyl)-4-chlorocinnamanilide inhibits the reaction [the compound affects cellular calcium ion homeostasis], in Arterioles, Endothelial Cells (PMID 26188291)
- the compound affects cellular calcium ion homeostasis, in Arterioles, Endothelial Cells (PMID 26188291)
- capsazepine inhibits the reaction [the compound results in increased nitric oxide biosynthetic process], in Arterioles, Endothelial Cells (PMID 26188291)
- N-(3-methoxyphenyl)-4-chlorocinnamanilide inhibits the reaction [the compound results in increased nitric oxide biosynthetic process], in Arterioles, Endothelial Cells (PMID 26188291)
- the compound results in increased nitric oxide biosynthetic process, in Arterioles, Endothelial Cells (PMID 26188291)
- the compound results in increased positive regulation of nitric oxide biosynthetic process, in Cell Line (PMID 27890915)
- the compound results in increased positive regulation of prostaglandin secretion, in Plasma (PMID 27174236)
- Glyburide inhibits the reaction [the compound affects the reaction [Isoproterenol affects regulation of heart rate]], in Heart (PMID 27890915)
- the compound affects the reaction [Isoproterenol affects regulation of heart rate], in Heart (PMID 27890915)
- the compound affects regulation of inward rectifier potassium channel activity, in Arterioles, Endothelial Cells (PMID 26188291)
- Glyburide inhibits the reaction [the compound affects the reaction [Isoproterenol affects regulation of systemic arterial blood pressure]], in Cardiovascular System (PMID 27890915)
- the compound affects the reaction [Isoproterenol affects regulation of systemic arterial blood pressure], in Cardiovascular System (PMID 27890915)
- the compound results in increased vasodilation, in Arterioles, Endothelial Cells (PMID 26188291)

Compound: natakalim (MeSH C556401)
